TXN: innate immunity interactions
Curated in InnateDB. Organism: Homo sapiens.

MYD88 physically associates with TXN (physical association). coimmunoprecipitation, epithelial cell, embryonic kidney cell line, PMID 21988832
MYD88 physically associates with TXN (physical association). pull down, epithelial cell, embryonic kidney cell line, PMID 21988832